ATG14: pathway-derived functional interactions
Reactome functional interaction network. Organism: Homo sapiens.

- ATG14 inhibits (-) [inhibition] SAR1B, SEC23A, SEC24A, SEC24B, SEC24C, SEC24D.
- ATG14 is acted on by [activation] ATG9A.
- ATG14 is acted on by [catalysis] ATG101, ATG13, PRKAA1, PRKAA2, PRKAB1, PRKAB2, PRKAG1, PRKAG2, PRKAG3, RB1CC1, ULK1.
- ATG14 is functionally linked, without direction, to [same complex, same reaction, shared input] B2M, HLA-A, HLA-B, HLA-C, HLA-E, HLA-F, HLA-G, HLA-H.
- ATG14 is functionally linked, without direction, to [same complex, shared input] AMBRA1, DYNLL1, DYNLL2.
- ATG14 is functionally linked, without direction, to [same complex] BECN1, PIK3C3, PIK3R4.